prednisone
Type: chemical
Organism: Homo sapiens
Identifier: CHEBI:8382

Targets:
1. prednisone (chemical) up-regulates NR3C1 by chemical activation. PMID 4344326, PMID 3930339, PMID 8143061, PMID 9753485, PMID 4188963